CYP7B activity, inhibition
Key event 1386, AOP-Wiki

Level of organisation: Molecular
Downstream events: 7α-hydroxypregnenolone synthesis in the brain, decreased; Locomotor activity, decreased
Taxa (evidence): Japanese quail, Cynops pyrrhogaster, Oncorhynchus keta
Life stages: All life stages
Sex: Mixed

Part of:
- Inhibition of CYP7B activity leads to decreased reproductive success via decreased locomotor activity (AOP 218, as molecular initiating event)
- Inhibition of CYP7B activity leads to decreased reproductive success via decreased sexual behavior (AOP 219, as molecular initiating event)

How it works:
Site of action:
CYP7B is expressed in different organs including liver, prostate and brain.
How does it work :
CYP7B is a member of the cytochrome P450 family of enzymes. It is involved in steroidogenic pathways as well as in the synthesis of bile acids. In the brain, it is involved in neurosteroids synthesis.
In the brain, the reactions catalyzed by CYP7B are :
- Probably in all vertebrates: Pregnenolone into 7α-hydroxypregnenolone and its stereoisomer 7β-hydroxypregnenolone (bird only) (R08943) (Matsunaga et al., 2004; Rose et al., 1997; Tsutsui et al., 2008)
- Proven in mouse and human: Dehydroepiandrosterone (DHEA) to 7α-hydroxy-DHEA and its stereoisomer 7β-hydroxy-DHEA (Martin et al., 2004; Weihua et al., 2002).
In the human and mouse liver, CYP7B is responsible for (Toll et al., 1994):
- 5-cholesten-3-beta, 25(S)-diol into Cholest-5-ene-3 beta-7 alpha, 25-thiol (R07209 R08723),
- Cholest-5-ene-3 beta, 26-diol into 7 alpha, 27-dihydroxycholesterol (R07372 R08724),
- 3 beta-hydroxy-5-cholestenoate into 3 beta, 7 alpha-dihydroxy-5-cholestenoate (R08727 R08728).
- It is expressed in the chicken liver and is probably involved in the same reactions (Handschin et al., 2005).
In the prostate:
- Proven for human and rat: Dehydroepiandrosterone (DHEA) to 7α-hydroxy-DHEA and 7β-hydroxy-DHEA (Martin et al., 2001; Martin et al., 2004).
Inhibitors prevent the metabolism of pregnenolone into 7-alpha-hydroxypregnenolone, thereby decreasing the concentration of the neurosteroid.

How it is measured or detected:
In vitro
To measure CYP7B activity in vitro, different experiments based on HPLC and GS-MS analysis can be performed.
- An assay in liver microsome followed by HPLC analysis of the metabolites (Souidi et al., 2000).
- Labeled steroid conversion in vitro with cell or tissue extract in presence of NADPH followed by GS-MS analysis (Rose et al., 1997; Tsutsui et al., 2008).
- CYP7B can be cloned in bacteria to produce an active protein in vitro. In presence of adequate precursor and cofactors, the enzymatic activity of the protein can be measured and analyzed using HPLC.
- CYP7B can be transfected in a cell line unable to synthesize 7α-hydroxypregnenolone in order to measure with HPLC the ability of the protein to catalyze the enzymatic reaction in presence of the appropriate substrate and cofactor (Tsutsui et al., 2008)
In vivo
Experiments may include knock-out of mice (followed by RNA, protein blotting and enzymatic activity to confirm knock-out) (Li-Hawkins et al., 2000) followed by the measurement of substrate and metabolites of CYP7B in plasma and tissues (Rose., 2001).

Taxonomic applicability:
CYP7B is known to be conserved in chimpanzee, Rhesus monkey, dog, cow, mouse, rat, chicken, zebrafish, and frog. https://www.ncbi.nlm.nih.gov/homologene/3544

References:
Dulos, J., van der Vleuten, M.A., Kavelaars, A., Heijnen, C.J., and Boots, A.M. (2005). CYP7B expression and activity in fibroblast-like synoviocytes from patients with rheumatoid arthritis: regulation by proinflammatory cytokines. Arthritis Rheum 52, 770-778.
Handschin C., Gnerre C., Fraser DJ., Martinez-Jimenez C., Jover R., Mever UA., (2005) Species-specific mechanisms for cholesterol 7α-hydroxylase (CYP7A1) regulation by drugs and bile acids, Archives of Biochemistry and Biophysics, Vol 434-1, pp75-85
Haraguchi, S., Koyama, T., Hasunuma, I., Okuyama, S., Ubuka, T., Kikuyama, S., Do Rego, J.L., Vaudry, H., and Tsutsui, K. (2012). Acute stress increases the synthesis of 7alpha-hydroxypregnenolone, a new key neurosteroid stimulating locomotor activity, through corticosterone action in newts. Endocrinology 153, 794-805.
Haraguchi, S., Yamamoto, Y., Suzuki, Y., Hyung Chang, J., Koyama, T., Sato, M., Mita, M., Ueda, H., and Tsutsui, K. (2015). 7alpha-Hydroxypregnenolone, a key neuronal modulator of locomotion, stimulates upstream migration by means of the dopaminergic system in salmon. Sci Rep 5, 12546.
Li-Hawkins, J., Lund, E.G., Turley, S.D., and Russell, D.W. (2000). Disruption of the oxysterol 7alpha-hydroxylase gene in mice. J Biol Chem 275, 16536-16542.
Liu, C., Yang, X.V., Wu, J., Kuei, C., Mani, N.S., Zhang, L., Yu, J., Sutton, S.W., Qin, N., Banie, H., et al. (2011). Oxysterols direct B-cell migration through EBI2. Nature 475, 519-523.
Martin, C., Bean, R., Rose, K., Habib, F., and Seckl, J. (2001). cyp7b1 catalyses the 7alpha-hydroxylation of dehydroepiandrosterone and 25-hydroxycholesterol in rat prostate. Biochem J 355, 509-515.
Martin, C., Ross, M., Chapman, K.E., Andrew, R., Bollina, P., Seckl, J.R., and Habib, F.K. (2004). CYP7B generates a selective estrogen receptor beta agonist in human prostate. J Clin Endocrinol Metab 89, 2928-2935.
Matsunaga, M., Ukena, K., Baulieu, E.E., and Tsutsui, K. (2004). 7alpha-Hydroxypregnenolone acts as a neuronal activator to stimulate locomotor activity of breeding newts by means of the dopaminergic system. Proc Natl Acad Sci U S A 101, 17282-17287.
Rose, K., Allan, A., Gauldie, S., Stapleton, G., Dobbie, L., Dott, K., Martin, C., Wang, L., Hedlund, E., Seckl, J.R., et al. (2001). Neurosteroid hydroxylase CYP7B: vivid reporter activity in dentate gyrus of gene-targeted mice and abolition of a widespread pathway of steroid and oxysterol hydroxylation. J Biol Chem 276, 23937-23944.
Rose, K.A., Stapleton, G., Dott, K., Kieny, M.P., Best, R., Schwarz, M., Russell, D.W., Bjorkhem, I., Seckl, J., and Lathe, R. (1997). Cyp7b, a novel brain cytochrome P450, catalyzes the synthesis of neurosteroids 7alpha-hydroxy dehydroepiandrosterone and 7alpha-hydroxy pregnenolone. Proc Natl Acad Sci U S A 94, 4925-4930.
Souidi, M., Parquet, M., Dubrac, S., Audas, O., Becue, T., and Lutton, C. (2000). Assay of microsomal oxysterol 7alpha-hydroxylase activity in the hamster liver by a sensitive method: in vitro modulation by oxysterols. Biochim Biophys Acta 1487, 74-81.
Toll, A., Wikvall, K., Sudjana-Sugiaman, E., Kondo, K.H., and Bjorkhem, I. (1994). 7 alpha hydroxylation of 25-hydroxycholesterol in liver microsomes. Evidence that the enzyme involved is different from cholesterol 7 alpha-hydroxylase. Eur J Biochem 224, 309-316.
Tsutsui, K., Inoue, K., Miyabara, H., Suzuki, S., Ogura, Y., and Haraguchi, S. (2008). 7Alpha-hydroxypregnenolone mediates melatonin action underlying diurnal locomotor rhythms. J Neurosci 28, 2158-2167.
Weihua, Z., Lathe, R., Warner, M., and Gustafsson, J.A. (2002). An endocrine pathway in the prostate, ERbeta, AR, 5alpha-androstane-3beta,17beta-diol, and CYP7B1, regulates prostate growth. Proc Natl Acad Sci U S A 99, 13589-13594.
Yantsevich, A.V., Dichenko, Y.V., Mackenzie, F., Mukha, D.V., Baranovsky, A.V., Gilep, A.A., Usanov, S.A., and Strushkevich, N.V. (2014). Human steroid and oxysterol 7alpha-hydroxylase CYP7B1: substrate specificity, azole binding and misfolding of clinically relevant mutants. FEBS J 281, 1700-1713.